DEFB4A: pathway-derived functional interactions
Reactome functional interaction network. Organism: Homo sapiens.

DEFB4A is functionally linked, without direction, to [same complex, shared input] CCR2, CCR6.